Organism: Mus musculus
Source: TRRUST v2
Content: regulatory links found by sentence-based text mining and checked by hand

Targets, direction not stated (1):
- Fabp4 (fatty acid binding protein 4, adipocyte): PMID 20194623

Transcription factor: Med8 (mediator complex subunit 8)
